dGTP drain in Arabidopsis thaliana
Subsystem of OptFlux repository model AraGEM, a genome-scale metabolic model of Arabidopsis thaliana. It holds 1 reaction.

1. Bc32
   dGTP_c [cytosol] → dGTP_biomass [biomass] + Pyrophosphate_c [cytosol]